Pathway figure: Glucose and glutamine utilization by Toxoplasma gondii
Paper: Toxoplasma gondii Development of Its Replicative Niche: in Its Host Cell and Beyond. Ira J. Blader, et al. Eukaryot Cell. 2014 Aug;13(8):965-976. PMC4135789, F1
Possible Homo sapiens genes, matched automatically to the figure's text: PAEP, MYL4

Caption: Glucose and glutamine utilization by Toxoplasma gondii. Glucose (Glc) is scavenged from the host cell by the GT1 glucose transporter and metabolized by either the apicoplast pathway or the cytosolic pathway. Glutamine (Gln) is scavenged by an unknown transporter, where it is converted to glutamate that can be utilized by the mitochondrial Krebs cycle as either α-ketoglutarate (α-KG) or succinate (via the GABA shunt).
